Curated chemical-gene interactions, Comparative Toxicogenomics Database
Organism: Homo sapiens

The compound binds to protein:
- ADIPOQ, ESR2 (PMID 32278787)

Compound: nuarimol (MeSH C067672)
